# 1-phosphatidyl-1D-myo-inositol-3,4-bisphosphate 4-phosphohydrolase
KEGG reaction R07299

[Equation]
1-Phosphatidyl-1D-myo-inositol 3,4-bisphosphate + H2O <=> 1-Phosphatidyl-1D-myo-inositol 3-phosphate + Orthophosphate

[Compounds]
  H2O (C00001, H2O)
  Orthophosphate (C00009, H3PO4)
  1-Phosphatidyl-1D-myo-inositol 3-phosphate (C04549, C11H18O16P2R2)
  1-Phosphatidyl-1D-myo-inositol 3,4-bisphosphate (C11554, C11H19O19P3R2)

[Substrate-product pairs]
  1-Phosphatidyl-1D-myo-inositol 3-phosphate / 1-Phosphatidyl-1D-myo-inositol 3,4-bisphosphate (RC00078)

[Pathways]
  Inositol phosphate metabolism (map00562)
  Metabolic pathways (map01100)

[Enzymes]
  phosphatidylinositol-3,4-bisphosphate 4-phosphatase (EC 3.1.3.66)

[Orthologs]
  inositol polyphosphate-4-phosphatase (INPP4, K01109): human INPP4A, INPP4B

[Cross-references]
  RHEA: 17196
